# SAV1
Type: protein
Organism: Homo sapiens
Identifier: Q9H4B6
Protein name: Protein salvador homolog 1

Curated causal relations that act on it:
- STK4 (Serine/threonine-protein kinase 4) up-regulates SAV1.
  Evidence (PMID 16930133; in vitro): In vitro phosphorylation experiments indicate that the phosphorylation of Sav by Mst is direct. The stabilizing effect of Mst was much greater on N-terminally truncated hSav mutants, as long as they retained the ability to bind Mst. Mst mutants that lacked the C-terminal coiled-coil domain and were unable to bind to hSav, also failed to stabilize or phosphorylate hSav
- STK3 (Serine/threonine-protein kinase 3) up-regulates SAV1 by phosphorylation.
  Evidence (PMID 16930133; in vitro, HEK-293 cell): In vitro phosphorylation experiments indicate that the phosphorylation of Sav by Mst is direct. The stabilizing effect of Mst was much greater on N-terminally truncated hSav mutants, as long as they retained the ability to bind Mst. Mst mutants that lacked the C-terminal coiled-coil domain and were unable to bind to hSav, also failed to stabilize or phosphorylate hSav
- STK3/4 (protein family: STK4, STK3) up-regulates the activity of SAV1 by phosphorylation.
  Evidence (PMID 21084559; Homo sapiens): Mst is activated by binding of salvador (sav1, sav in drosophila), which is, in turn, also phosphorylated by mst.
- STK25 (Serine/threonine-protein kinase 25) down-regulates the activity of SAV1 by phosphorylation at Thr26 (GKYVKKEtSPLLRNL).
  Evidence (PMID 32292165; Homo sapiens): STK25 inhibits the ability of SAV1 to counteract STRIPAK. Using this antibody, we confirmed that SAV1 WT was indeed phosphorylated by STK25 at T26 in human cells (XREF_FIG).